Pathway figure: Impact of macrophage mitochondrial autophagy on fibrotic diseases
Paper: The role of autophagy in fibrosis: Mechanisms, progression and therapeutic potential (Review). Yongxin Chen, et al. Int J Mol Med. 2025 Apr;55(4). PMC11878481, F3
Text mining of the figure suggests these Homo sapiens genes: PINK1, GTF2H1, SQSTM1, KHDRBS1, NUP62, DCTN4, MAP1LC3A, USP19

Caption: Impact of macrophage mitochondrial autophagy on fibrotic diseases. When mitochondrial injury occurs, PINK1 accumulates at the outer mitochondrial membrane, facilitating the recruitment and activation of Parkin. Parkin activation mediates ubiquitination of mitochondrial substrates and induces mitochondrial autophagy. Activated PINK1/Parkin can promote autophagic degradation of ubiquitinated proteins by mediating the attachment of ubiquitinated substrates to LC3 via specific ligand proteins (e.g., p62). The ubiquitinated mitochondria are engulfed by autophagosomes. After fusion of autophagosomes with lysosomes, lysosomal hydrolases are able to degrade autophagosomal contents. Macrophage mitochondria undergo autophagy through the PINK1-Parkin pathway. Mitochondrial autophagy inhibits ROS production in macrophages. ROS inhibit macrophage differentiation toward a pro-fibrotic/M2 phenotype, thereby reducing extracellular matrix accumulation and ameliorating fibrosis. LC3, microtubule-associated protein 1A/1B-light chain 3; ROS, reactive oxygen species; USP19, ubiquitin-specific protease 19; PINK1, PTEN-induced putative kinase 1
